Reaction: UDP + Gama-CEHC-glucuronide + H(+) = UDP-alpha-D-glucuronate + gamma-CEHC
Mass and charge balanced.

The same reaction in each source database:
- BiGG: UDP C9H11N2O12P2 + Gama-CEHC-glucuronide = UDP-D-glucuronate + Gama-carboxyethyl-hydroxychroman
- VMH: UDP-D-glucuronate + gama-carboxyethyl-hydroxychroman => UDP + gama-CEHC-glucuronide

Names: Glucuronosyltransferase; RE2405

Source identifiers: BiGG RE2405C, BiGG RE2405R, VMH RE2405C, VMH RE2405R
MetaNetX MNXR103668
